Reaction: acetyl-AMP (MNXM1103443) + diphosphate (MNXM11) = H(+) (MNXM1) + acetate (MNXM26) + ATP (MNXM3)
Mass and charge balanced.
Compounds:
- acetyl-AMP (MNXM1103443; chebi:142453), C12H15N5O8P, charge -1, SMILES CC(=O)OP(=O)([O-])OC[C@H]1O[C@@H](N2C=NC3=C2N=CN=C3N)[C@H](O)[C@@H]1O
- diphosphate (MNXM11; chebi:33019), HO7P2, charge -3, SMILES [H]OP(=O)([O-])OP(=O)([O-])[O-]
- H(+) (MNXM1; mnx:PROTON), H, charge 1, SMILES [H+]
- acetate (MNXM26; chebi:30089), C2H3O2, charge -1, SMILES CC(=O)[O-]
- ATP (MNXM3; chebi:30616), C10H12N5O13P3, charge -4, SMILES NC1=NC=NC2=C1N=CN2[C@@H]1O[C@H](COP(=O)([O-])OP(=O)([O-])OP(=O)([O-])[O-])[C@@H](O)[C@H]1O

The same reaction in each source database:
- BiGG: Diphosphate + Acetyl adenylate = Acetate + ATP C10H12N5O13P3 + H+
- KEGG: ATP + Acetate <=> Diphosphate + Acetyl adenylate
- Rhea: acetate + ATP + H(+) = acetyl-AMP + diphosphate
- ModelSEED: ATP + Acetate = PPi + Acetyl adenylate
- VMH: h + ATP + Acetate => Diphosphate + Acetyl adenylate

Names: Acetate:CoA ligase (AMP-forming) Pyruvate metabolism; ATP:acetate adenylyltransferase; R00316; acetyl-CoA synthetase (acetate-CoA ligase), putative; R_R00316_m; rxn567_p; acetate--CoA ligase
EC numbers: 6.2.1.1 (acetate--CoA ligase)
Source identifiers: BiGG r0097, KEGG R00316, Rhea 58136, ModelSEED rxn00226, ModelSEED rxn31212, ModelSEED rxn32413, VMH r0097
MetaNetX MNXR189032
